Pathway figure: Wnt signaling in mechanotransduction and extracellular matrix (ECM) alterations in uterine fibrosis
Paper: Wnt/β-catenin Signalling Pathway in Uterine Leiomyoma: Role in Tumor Biology and Targeting Opportunities. Malak El Sabeh, et al. Mol Cell Biochem. ;476(9):3513-3536. PMC9235413, F2
Candidate Homo sapiens genes, from OCR of the figure and alias matching: GSK3B, APC, CTNNB1, LRP6, LRP5, CDH1
Candidate Mus musculus genes, from OCR of the figure and alias matching: Apc, Ctnnb1, Lrp6, Lrp5, Cdh1

Caption: Mechanical strain alters E-cadherin and integrinαvβ3, resulting in the release of β-catenin, and the activation of transcription of genes related to proliferation and ECM formation.Abbreviation: FAK- Focal adhesion kinase; ECM- extracellular matrix; TGFβ3- Transforming growth factor beta-3.
